Olfr525 (MGI:MGI:3030359)
GO-CAM causal activity model. Organism: Mus musculus.

Annotated activities:
- Or13a19 acts causally upstream of or within G protein-coupled receptor signaling pathway [sequence alignment: PMID 14611657]
- Or13a19 acts causally upstream of or within sensory perception of smell [sequence alignment: PMID 14611657]
- Or13a19 has olfactory receptor activity [sequence alignment: PMID 14611657]
Other statements:
- Or13a19 (located in membrane) [sequence alignment: PMID 14611657]